The insulin-like growth factor system role in PMSC differentiation into the skeletal muscle
Insulin-Like Growth Factor Binding Protein-6 Promotes the Differentiation of Placental Mesenchymal Stem Cells into Skeletal Muscle Independent of Insulin-Like Growth Factor Receptor-1 and Insulin Receptor. Doaa Aboalola, et al. Stem Cells Int. 2019;2019:9245938. PMC6397983, F12

Schematic of the insulin-like growth factor system role in PMSC differentiation into the skeletal muscle. PMSCs isolated from the chorionic villus of preterm human placenta differentiated into the skeletal muscle under appropriate culture conditions. As PMSCs differentiated into the skeletal muscle, the levels of the potency-associated markers decreased, cells became committed to the muscle lineage, and skeletal muscle differentiation marker levels increased. IGFs bind to the IGF-1R and activate the tyrosine kinase activity to achieve muscle differentiation via downstream signaling pathway (PI3K-AKT and MAPK). The insulin receptor is also important in PMSC skeletal muscle differentiation. Moreover, IGFBP-6, due to its location, binds IGFs and enhances the muscle differentiation process through the IGF-1R or directly impacts PMSC muscle differentiation through IGF-independent functions. When IGF-1R or IR was inhibited in vitro, IGFBP-6 addition enhanced the muscle differentiation process of PMSCs with MAPK being a critical pathway for this differentiation process.

Candidate Homo sapiens genes, from OCR of the figure and alias matching: IGFBP6, IGF2, IGF1, IRS1, MTOR, SOX2, PAX7, PAX3, MYOG
